Target: CNTF
Organism: Homo sapiens
Identifier: P26441
Protein name: Ciliary neurotrophic factor

Regulation collected from pathway and interaction resources:
- Signalling regulators without a cited paper, each inhibits CNTF: MAPK3 [Wang]
- AR (Androgen receptor) regulates transcription of CNTF [HTRIdb; PMID 20610535]
- CREB1 (Cyclic AMP-responsive element-binding protein 1) induces transcription of CNTF [ExTRI, NTNU.Curated; PMID 23653362]
- PAX3 (Paired box protein Pax-3) induces transcription of CNTF [ExTRI, NTNU.Curated; PMID 16684879]
- POU1F1 (Pituitary-specific positive transcription factor 1) induces transcription of CNTF [ExTRI, NTNU.Curated; PMID 16684879]
- POU2F1 (POU domain, class 2, transcription factor 1) induces transcription of CNTF [ExTRI, NTNU.Curated; PMID 16684879]
- POU5F1 (POU domain, class 5, transcription factor 1) induces transcription of CNTF [NTNU.Curated; PMID 16684879]
- SOX10 (Transcription factor SOX-10) represses transcription of CNTF [ExTRI, GEREDB, NTNU.Curated; PMID 16684879]
- hsa-let-7a targets the mRNA of CNTF [miRTarBase; PMID 31925656]
- Binding partners, no direction known: APOE [HINT, HPRD; PMID 9236223]; CNTF [HINT, HPRD; PMID 7796798]

Intercellular roles and location: extracellular, intracellular, secreted
SIGNOR pathways: LIF in PDAC
NetPath pathways: Notch
SignaLink pathways: JAK/STAT